Terpentedienyl diphosphate (cpd21058) in ModelSEED biochemistry

formula C20H33O7P2, charge -3, mass 450.0; SMILES CC1=CCC[C@H]2[C@](C)(CC/C(C)=C/COP(=O)([O-])OP(=O)([O-])[O-])[C@H](C)CC[C@]12C; InChIKey LKJRXYMJDDAXEN-LENLPTBCSA-K

Synonyms: (2E)-3-methyl-5-[(1R,2R,4aS,8aS)-1,2,4a,5-tetramethyl-1,2,3,4,4a,7,8,8a-octahydronaphthalen-1-yl]pent-2-en-1-yl diphosphate; (2E)-5-[(1R,2R,4aS,8aS)-1,2,4a,5-tetramethyl-1,2,3,4,4a,7,8,8a-octahydronaphthalen-1-yl]-3-methylpent-2-en-1-yl (phosphonatooxy)phosphonate

KEGG C19815; MetaCyc CPD-10113; ChEBI 58821

Formed in:
- Geranylgeranyl diphosphate => Terpentedienyl diphosphate (rxn16560, EC 5.5.1.15)
Consumed in:
- Terpentedienyl diphosphate => PPi + Terpentetriene (rxn16528, EC 4.2.3.36)